nedd1 (ZFIN:ZDB-GENE-040426-2906)
GO-CAM causal activity model. Organism: Danio rerio.

Annotated activities:
- nedd1 has no recorded molecular function [no data found: GO_REF:0000015]
- nedd1 acts causally upstream of or within protein localization to centrosome [mutant phenotype: PMID 20150915]
Other statements:
- nedd1 (located in centrosome) [direct assay: PMID 20150915]
- nedd1 (located in cytoplasm) [direct assay: PMID 20150915]